Organism: Homo sapiens

Steps in order:

(1) TTF-I binds to the Sal Box
Reaction: TTF1 + Sal Box (U13369) (DNA) → TTF-I:Sal Box
Location: nucleoplasm
As inferred from mouse cell models, the Transcription termination factor (TTF1, also known as TTF-1 and TTF-I) binds an 18 base pair sequence element known as the Sal Box found in multiple copies in the nontranscribed spacer downstream of the 28S rRNA coding region. This element is the termination signal for ribosomal gene transcription. Binding of TTF1 mediates the pausing of the elongating transcription complex. TTF1 has a relatively low affinity for purified DNA but binds cooperatively to chromatin. Oligomers of TTF1 interact in trans to bind adjacent intergenic regions and form loops of the rDNA. Binding of TTF1 to the Sal Box is also influenced by interaction of TTF1 with TIP5 and possibly other proteins.
Where:
  TTF-I:Sal Box = complex of TTF1, Sal Box (U13369) (DNA)
References, PMID: 7597036
Follows, from another pathway: Elongation of pre-rRNA transcript
Next: step 2
Leads on, in another pathway, to: Nucleolar Remodelling Complex (NoRC) binds intergenic region of rDNA; Polymerase I Transcription Complex/Nascent Pre rRNA Complex pauses at the TTF-I:Sal Box

(2) Recruitment of ERCC6 (CSB), EHMT2 (G9a), and NuRD to the promoter of rRNA gene
Reaction: EHMT2 + NuRD complex + TTF-I:Sal Box + CSB dimer → TTF-I:Sal Box:CSB:G9a:NuRD
Location: nucleoplasm
Transcription Termination Factor-I (TTF-I) is a sequence-specific binding protein that binds sites 5' (Tsp and T0 sites) and 3' (T1-10 site) of rRNA genes. As inferred from mouse, when TTF-I is bound to the promoter-proximal T0 site TTF-I either recruits ERCC6 (also known as Cockayne Syndrome Protein, CSB), EHMT2 (also known as histone methyltransferase G9a), and NuRD to activate expression (Shimono et al. 2005, Lebedev et al. 2008) or recruits the Nucleolar Remodeling Complex (NoRC) to repress expression. How one is selected over the other is unknown.
CHD4 and presumably the rest of the NuRD complex is associated with bivalent domains containing H3K4me3 (active chromatin mark) and H3K27me3 (inactive chromatin mark). ERCC6 and EHMT2 appear to cooperate to regulate activation of rRNA expression with ERCC6 mediating the transition to permissive chromatin (Lebedev et al. 2008) and EHMT2 mediating the transition to active chromatin, which involves the positional shift of one nucleosome at the promoter.
Where:
  NuRD complex = complex of MTA1, MTA2, MTA3, (GATAD2A, GATAD2B), Mi-2, RBBP4, HDAC1:HDAC2, RBBP7, MBD3
  MTA1, MTA2, MTA3 = any of MTA1, MTA2, MTA3
  (GATAD2A, GATAD2B) = any of GATAD2A, GATAD2B
  Mi-2 = any of CHD4, CHD3
  HDAC1:HDAC2 = complex of HDAC2, HDAC1
  CSB dimer = complex of 2 ERCC6
  TTF-I:Sal Box:CSB:G9a:NuRD = complex of EHMT2, NuRD complex, TTF-I:Sal Box, CSB dimer
References, PMID: 12419226, 16186106, 18656484
Next: step 3

(3) TTF-I;rRNA Promoter:CSB:G9a Complex Dimethylates Histone H3 at lysine-9
Reaction: 4 SAM + Chromatin → 4 SAH + Chromatin (H3K9me2)
Location: nucleoplasm
Catalyst: TTF-I:Sal Box:CSB:G9a:NuRD, histone H3K9 methyltransferase activity (active unit: EHMT2)
As inferred from mouse, EHMT2 (histone methyltransferase G9a) dimethylates histone H3 at lysine-9 (H3K9me2) in the transcribed region of the rRNA gene. Dimethylation of histone H3 in the transcribed region causes increased rRNA expression, which contrasts with the repressive effect of H3K9me2 in other regions of the genome. The histone binding activity and ATPase activity of CHD4 in the NuRD complex are also needed for activation.
Where:
  SAM = S-adenosyl-L-methionine zwitterion
  Chromatin = complex of Nucleosome (Deacetylated), DNA
  Nucleosome (Deacetylated) = complex of 2 HIST1H4 (H4C1), 2 Histone H2B, 2 Histone H2A, 2 Histone H3
  Histone H2B = any of HIST1H2BK, HIST3H2BB, HIST1H2BA (H2BC1), HIST1H2BC (H2BC4), HIST1H2BD (H2BC5), HIST1H2BL, HIST1H2BN, HIST1H2BM, HIST1H2BB (H2BC3), HIST1H2BH (H2BC9), HIST1H2BO, HIST2H2BE, HIST1H2BJ, H2BFS (H2BC12L)
  Histone H2A = any of Histone H2A-Bbd (H2AB1), HIST1H2AB (H2AC4), HIST1H2AJ, HIST1H2AD (H2AC7), HIST1H2AC (H2AC6), HIST2H2AA3, HIST2H2AC, H2AFJ (H2AJ), H2AFV (H2AZ2), H2AFX (H2AX)
  Histone H3 = any of HIST1H3A (H3C1), HIST2H3A (H3C15), H3F3A (H3-3A)
  SAH = S-adenosyl-L-homocysteine zwitterion
  Chromatin (H3K9me2) = complex of DNA, Nucleosome with H3K9me2
  Nucleosome with H3K9me2 = complex of 2 HIST1H4 (H4C1), 2 Histone H2B, 2 Histone H2A, 2 Histone H3 dimethylated at lysine-9
  Histone H3 dimethylated at lysine-9 = any of Me2K10-HIST1H3A (H3C1), Me2K10-HIST2H3A (H3C15), Me2K-10-H3F3A (H3-3A)
  Me2K10-HIST1H3A (H3C1): with N6,N6-dimethyl-L-lysine at 10
  Me2K10-HIST2H3A (H3C15): with N6,N6-dimethyl-L-lysine at 10
  Me2K-10-H3F3A (H3-3A): with N6,N6-dimethyl-L-lysine at 10
Next: step 4

(4) CBX3 (HP1gamma) binds histone H3 dimethylated at lysine-9
Reaction: Chromatin (H3K9me2) + CBX3 → Chromatin (H3K9me2):CBX3
Location: nucleoplasm
As inferred from mouse, CBX3 (Heterochromatic Protein 1gamma, HP1gamma) binds histone H3 dimethylated at lysine-9 (H3K9me2). In other regions of the genome, CBX3 can be associated with repression of transcription, however dimethylated H3 lysine-9 and CBX3 in the transcribed region of the rRNA gene are associated with enhanced expression. CBX3 bound to gene bodies can facilitate cotranscriptional processing of RNA (Smallwood et al. 2012).
Where:
  Chromatin (H3K9me2):CBX3 = complex of Chromatin (H3K9me2), CBX3
References, PMID: 22684280

Participating genes (45): CBX3, CHD3, CHD4, EHMT2, ERCC6, GATAD2A, GATAD2B, H2AB1, H2AC14, H2AC18, H2AC20, H2AC4, H2AC6, H2AC7, H2AJ, H2AX, H2AZ2, H2BC1, H2BC11, H2BC12, H2BC12L, H2BC13, H2BC14, H2BC15, H2BC17, H2BC21, H2BC26, H2BC3, H2BC4, H2BC5, H2BC9, H3-3A, H3C1, H3C15, H4C1, HDAC1, HDAC2, MBD3, MTA1, MTA2, MTA3, RBBP4, RBBP7, TTF1, U13369

These steps make up the pathway: Activation of rRNA Expression by ERCC6 (CSB) and EHMT2 (G9a)
Reactome R-HSA-427389; GO: transcription initiation-coupled chromatin remodeling (GO:0045815)

Part of: Positive epigenetic regulation of rRNA expression

About half of the rRNA genes in the genome are actively expressed, being transcribed by RNA polymerase I (reviewed in Nemeth and Langst 2008, Bartova et al. 2010, Goodfellow and Zomerdijk 2012, Grummt and Langst 2013). As inferred from mouse, those genes that are expressed are activated by ERCC6 (also known as Cockayne Syndrome protein, CSB) which interacts with TTF-I bound to the T0 terminator region (also know as the Sal Box) of rRNA genes (Yuan et al. 2007, reviewed in Birch and Zomerdijk 2008, Grummt and Langst 2013). ERCC6 recruits the histone methyltransferase EHMT2 (also known as G9a) which dimethylates histone H3 at lysine-9 in the coding region of rRNA genes. The dimethylated lysine is bound by CBX3 (also known as Heterochromatic Protein-1gamma, HP1gamma) and increases expression of the rRNA gene. Continuing dimethylation depends on continuing transcription. Mutations in CSB result in dysregulation of RNA polymerase I transcription, which plays a role in the symptoms of Cockayne Syndrome (reviewed in Hannan et al. 2013).
References, PMID: 23150253, 17707230, 23153826, 18948749, 20026667, 23063748, 18631128